Reaction: 11-cis-retinol (MNXM1363772) + acetate (MNXM26) = All-trans-Retinyl acetate (MNXM740396) + H2O (WATER)
Not balanced or not checked.

The same reaction in each source database:
- BiGG: Acetate + H+ + 11-cis-Retinol = H2O H2O + All-trans-Retinyl acetate

Names: All-trans-retinyl ester isomerohydrolase (acetate-utilizing)

Source identifiers: BiGG RETACIH
MetaNetX MNXR103994
